Reaction: UDP + quercetin 3-O-beta-D-glucosylgalactoside + H(+) = UDP-alpha-D-glucose + quercetin 3-O-beta-D-galactopyranoside
Mass and charge balanced.
Compounds:
- UDP (MNXM1102128; chebi:58223), C9H11N2O12P2, charge -3, SMILES O=C1C=CN([C@@H]2O[C@H](COP(=O)([O-])OP(=O)([O-])[O-])[C@@H](O)[C@H]2O)C(=O)N1
- quercetin 3-O-beta-D-glucosylgalactoside (MNXM1364845; metacycM:CPD-15106), C27H30O17, charge 0, SMILES O=C1C(O[C@@H]2O[C@H](CO)[C@H](O)[C@H](O)[C@H]2O[C@@H]2O[C@H](CO)[C@@H](O)[C@H](O)[C@H]2O)=C(C2=CC(O)=C(O)C=C2)OC2=CC(O)=CC(O)=C12
- H(+) (MNXM1; mnx:PROTON), H, charge 1, SMILES [H+]
- UDP-alpha-D-glucose (MNXM1364019; chebi:58885), C15H22N2O17P2, charge -2, SMILES O=C1C=CN([C@@H]2O[C@H](COP(=O)([O-])OP(=O)([O-])O[C@H]3O[C@H](CO)[C@@H](O)[C@H](O)[C@H]3O)[C@@H](O)[C@H]2O)C(=O)N1
- quercetin 3-O-beta-D-galactopyranoside (MNXM726343; chebi:67486), C21H20O12, charge 0, SMILES O=C1C(O[C@@H]2O[C@H](CO)[C@H](O)[C@H](O)[C@H]2O)=C(C2=CC=C(O)C(O)=C2)OC2=C1C(O)=CC(O)=C2

The same reaction in each source database:
- MetaCyc: UDP-alpha-D-glucose + quercetin 3-O-beta-D-galactoside => quercetin 3-O-beta-D-glucosylgalactoside + UDP
- ModelSEED: UDP-glucose + Hyperin = UDP + cpd33000

Names: quercetin 3-O-galactoside glucosyltransferase
EC numbers: 2.4.1
Source identifiers: MetaCyc RXN-14110, ModelSEED rxn41959
MetaNetX MNXR143918
